Pathway figure: Mechanism of rice blast resistance in Tetep at cellular level
Paper: Understanding Rice-Magnaporthe Oryzae Interaction in Resistant and Susceptible Cultivars of Rice under Panicle Blast Infection Using a Time-Course Transcriptome Analysis. Vishesh Kumar, et al. Genes (Basel). 2021 Feb;12(2):301. PMC7924189, F6
Automatic matches of the figure's words to Homo sapiens gene names (unchecked): LPO, TF, ERF, MYB

Caption: Overview of mechanism of rice blast resistance in Tetep at cellular level. A model to represent the resistance against M. oryzae infection in resistant rice cultivar Tetep. M. oryzae spore in the form of conidia attaches to the surface of tissue using a hook like structure and grows a germ tube to penetrate inside the epithelial cell layer. This stimulus triggers a cell wall precursor synthesis pathway leading to generation of two NADPH molecules and their subsequent oxidation for ROS production. This activates the kinase and hormone signaling molecules. Simultaneously, jasmonic acid production starts at the cell membrane of infected cells that triggers downstream hormone signaling. Kinase signaling molecules activate transcription factors (bZIP, MYB, WRKY). Altogether, it results in expression of defense related genes like Pox, Pal, Lac, Chit, Glc, Lpo leading to synthesis of PHY and PHO type of antimicrobial compounds that responds to M. oryzae growth on the cell wall. Abbreviations: GTP, Guanosine-5’-triphosphate; UDP, Uridine diphosphate; UTP, Uridine-5’-triphosphate; PPi, Pyrophosphate; NADP+, Nicotinamide adenine dinucleotide phosphate; CO2, Carbondioxide; ROS, reactive oxygen species; HR, hypersensitive response; PCD, programmed cell death; TF, transcription factor; ET, ethylene; JA, jasmonic acid; PR proteins, pathogenesis-related proteins; CA, cinnamic acid; PAL, phenylalanine ammonia lyase; Glc, glucanases; Chit, chitinases; LPO, lipoxygenases; POX, peroxidases; Lac, laccases; PHO, phenolics; PHY, phytoalexin. Symbols: 1, UDP-glycosyltransferase; 2, UDP-glucose 6-dehydrogenase.
